Organism: Homo sapiens

Regulation collected from pathway and interaction resources:
IL11 (Interleukin-11) activates [this gene product] [CellCall, CellTalkDB, DIP, DLRP, Fantom5, Guide2Pharma, HINT, HPMR, HPRD, InnateDB, Kirouac2010, Lit-BM-17, Ramilowski2015, SIGNOR, SPIKE, STRING, SignaLink3, UniProt, Wang, connectomeDB2020, iTALK; PMID 10504396, 10948192, 7670098, 8940087, 26551460, 37985757, 16189514, 12740032, 23331499]
Signalling regulators without a cited paper, each inhibits [this gene product]: CBL, CBLB, CBLC, PTPN6, SOCS1, SOCS2, SOCS3, SOCS4, SOCS5, SOCS7 [Wang]
MYC (Myc proto-oncogene protein) induces transcription of [this gene product] [DoRothEA-A, HTRI, HTRIdb, RegNetwork, TRED, DoRothEA confidence A; PMID 12695333]
Binding partners, no direction known: [this gene product] [HINT, InnateDB; PMID 32332100, 37985757, 8940087]; IL6ST [HINT, InnateDB, Wang; PMID 10504396, 37985757, 8940087]

Intercellular roles and location: cell surface, extracellular, intracellular, ligand, plasma membrane transmembrane, receptor, secreted, transmembrane, transmembrane predicted
NetPath pathways: Interleukin-11 (IL-11)
SignaLink pathways: JAK/STAT

Target: IL11RA
Identifier: Q14626
Protein name: Interleukin-11 receptor subunit alpha